MNXR148406: (S)-N-methylcanadine,NADPH:oxygen oxidoreductase (14-hydroxylating)

Reaction: allocryptopine (MNXM3902) + NADP(+) (MNXM5) + H2O (WATER) = (S)-cis-N-methylcanadine (MNXM732956) + O2 (MNXM735438) + NADPH (MNXM738702)
Mass and charge balanced.
EC numbers: 1.14.13.37 (Transferred entry: 1.14.14.97)

The same reaction in each source database:
- ModelSEED rxn02715 ((S)-N-methylcanadine,NADPH:oxygen oxidoreductase (14-hydroxylating); (S)-cis-N-methyltetrahydroberberine 14-monooxygenase; (S)-cis-N-methyltetrahydroprotoberberine-14-hydroxylase; R03842; methyltetrahydroprotoberberine 14-hydroxylase; methyltetrahydroprotoberberine 14-monooxygenase): NADPH + O2 + (S)-N-Methylcanadine = H2O + NADP + Allocryptopine
